Reaction: (S)-lactate + 2 Cytochrome c3 = 2 H(+) + pyruvate + 2 Cytochrome c2
Mass and charge balanced.
Compounds:
- (S)-lactate (MNXM1371363; chebi:16651), C3H5O3, charge -1, SMILES C[C@H](O)C(=O)[O-]
- Cytochrome c3 (MNXM731953; seedM:cpd00109), C42H42FeN8O8S2*4, charge -1, SMILES [*]NC(=O)[C@H](CSC(C)C1=C(C)C2=N/C1=C\C1=C(C)C(CCC(=O)[O-])=C3/C=C4\N=C(/C=C5/C(C)=C(C(C)SC[C@H](NC([*])=O)C(=O)N[*])/C(=C/2)N5[Fe+]N13)C(C)=C4CCC(=O)[O-])NC([*])=O
- H(+) (MNXM1; mnx:PROTON), H, charge 1, SMILES [H+]
- pyruvate (MNXM23; chebi:15361), C3H3O3, charge -1, SMILES CC(=O)C(=O)[O-]
- Cytochrome c2 (MNXM731962; seedM:cpd00110), C42H42FeN8O8S2*4, charge -2, SMILES [*]NC(=O)[C@H](CSC(C)C1=C(C)C2=N/C1=C\C1=C(C)C(CCC(=O)[O-])=C3/C=C4\N=C(/C=C5/C(C)=C(C(C)SC[C@H](NC([*])=O)C(=O)N[*])/C(=C/2)N5[Fe]N13)C(C)=C4CCC(=O)[O-])NC([*])=O

The same reaction in each source database:
- ModelSEED: 2 Cytochrome c3+ + L-Lactate = Pyruvate + 2 H+ + 2 Cytochrome c2+

Names: (S)-Lactate:ferricytochrome-c 2-oxidoreductase; Cytochrome b2; L-Lactate dehydrogenase (ferricytochrome); L-Lactate dehydrogenase irreversible; R00196; Cytochrome b2, mitochondrial; CYB2; R_LLDH(ferr)g; R_LLDH_LPAREN_ferr_RPAREN_x; L-lactate dehydrogenase (cytochrome)
EC numbers: 1.1.2.3 (L-lactate dehydrogenase (cytochrome))
Source identifiers: ModelSEED rxn00145, ModelSEED rxn30103, ModelSEED rxn34237, ModelSEED rxn35452
MetaNetX MNXR151783
